Regulon: BioQ regulon
Species: Corynebacterium glutamicum ATCC 13032
Database: RegPrecise 3
Biological process: Biotin biosynthesis
Effector: Biotin
Regulator family: TetR
Regulator locus tag: cg230
Regulog: BioQ - Actinomycetales
Regulator type: Transcription factor
Regulation mode: repressor
Size: 6 genes in 3 operons
Method: comparative genomics reconstruction; positions are relative to the first gene's start codon

Regulated operons:
Operon bioB
  Sites: TTTGAACAGTGTTCAAA at -156 (score 5.1); CTTGAACACTGTTCAAG at -135 (score 6.1)
  bioB (cg0095): biotin synthase
Operon bioA-bioD
  Site: ATTGAACACTGTTCAAT at -65 (score 6.1)
  bioA (cg2885): adenosylmethionine-8-amino-7-oxononanoate aminotransferase
  bioD (cg2886): dithiobiotin synthetase
Operon bioY-bioM-bioN
  Sites: CATGAACGCTGTTCAAA at -63 (score 5); GTTGAACACTGTTCAGG at -31 (score 5.6)
  bioY (cg2147): Substrate-specific component BioY of biotin ECF transporter
  bioM (cg2148): ATPase component BioM of energizing module of biotin ECF transporter
  bioN (cg2149): Transmembrane component BioN of energizing module of biotin ECF transporter
